Caption: Striosomal D1 Dopamine Signaling in Dystonia and Obsessive-Compulsive Disorder (OCD). (A) A hypothetical role of the prefronto-striosomal network in dystonia and OCD. The presented diagram provides a simplified representation of the mechanisms by which the cortico-striatal circuit governs the selection of mental and motor actions. Medium spiny neurons that express D1-type dopamine receptors (D1-MSNs) in the striatal striosomes (S) receive cortico-striatal inputs predominantly from the limbic-associated prefrontal cortex. These D1-MSNs constitute the striosomal D1 output pathway (D1-Path) to the basal ganglia output nuclei, specifically the globus pallidus internus (GPi) and substantia nigra pars reticulata (SNr). Additionally, striosomal D1-MSNs receive dopaminergic signals via the mesostriatal pathway. Within the parallel and interacting cortico-striatal-thalamo-cortical loops, the putamen (PUT) is involved in the sensorimotor circuit, whereas the caudate nucleus (CN) is associated with cognitive functions. Consequently, alterations in the activity of striosomal D1-MSNS within the PUT may disrupt specific mechanisms related to “motor” action selection, potentially leading to the development of dystonia. Conversely, changes in the activity of striosomal D1-MSNs within the CN may hinder specific mechanisms associated with “mental” action selection, potentially contributing to the manifestation of OCD. (B) The therapeutic mechanisms for idiopathic dystonia and OCD. The diagram provided delineates a theoretical model that elucidates the mechanisms through which low doses of L-DOPA and chlorpromazine (CPZ) exert therapeutic effects in treating idiopathic dystonia and OCD. D1-type dopamine receptors (D1Rs) are heavily enriched in the striosome, but not the matrix, compartment of the human neostriatum. Consequently, the administration of low doses of L-DOPA may selectively affect D1R-expressing medium spiny neurons (D1-MSNs) situated within the striosomes due to its D1 agonistic properties. The activation of D1Rs induces an increase in cyclic adenosine monophosphate (cAMP) production via the olfactory-type G-protein α subunit (Gα), thereby enhancing the activity of the striosomal D1-MSNs. Moreover, the concurrent use of low doses of CPZ may synergistically enhance the D1-agonistic effects of L-DOPA on the activity of striosomal D1-MSNs. This phenomenon occurs because low-dose D2 antagonists, such as CPZ, primarily target presynaptic D2-type dopamine receptors (D2Rs), also known as D2R autoreceptors, located on the mesostriatal axon terminals. This targeting mechanism facilitates increased dopamine release in the striatum, thereby enhancing overall striatal dopaminergic activity. Therefore, the combined use of low doses of L-DOPA and CPZ represents a novel pharmacological strategy for the treatment of idiopathic dystonia and OCD by augmenting the activity of striosomal D1-MSNs
Paper: Therapeutic effects of striatal dopaminergic modulation on idiopathic dystonia and OCD in humans: insights from the striosome hypothesis. Shinichi Matsumoto, et al. Front Hum Neurosci. 2025;19(NA). PMC12405262, F2
Pathway figure: Striosomal D1 Dopamine Signaling in Dystonia and Obsessive-Compulsive Disorder (OCD)
